MNXR192306: resorcinol,FADH2:oxygen oxidoreductase (4-hydroxylating)

Reaction: FADH2 + 2 H(+) + resorcinol + O2 = FAD + benzene-1,2,4-triol + H2O
Mass and charge balanced.
Compounds:
- FADH2 (MNXM1105762; chebi:58307), C27H33N9O15P2, charge -2, SMILES CC1=CC2=C(C=C1C)N(C[C@H](O)[C@H](O)[C@H](O)COP(=O)([O-])OP(=O)([O-])OC[C@H]1O[C@@H](N3C=NC4=C3N=CN=C4N)[C@H](O)[C@@H]1O)C1=C(N2)C(=O)NC(=O)N1
- H(+) (MNXM1; mnx:PROTON), H, charge 1, SMILES [H+]
- resorcinol (MNXM4101; chebi:27810), C6H6O2, charge 0, SMILES OC1=CC=CC(O)=C1
- O2 (MNXM735438; chebi:15379), O2, charge 0, SMILES O=O
- FAD (MNXM1364149; chebi:57692), C27H33N9O15P2, charge 0, SMILES CC1=CC2=C(C=C1C)N(C[C@H](O)[C@H](O)[C@H](O)COP(=O)(O)OP(=O)(O)OC[C@H]1O[C@@H](N3C=NC4=C3N=CN=C4N)[C@H](O)[C@@H]1O)C1=NC(=O)NC(=O)C1=N2
- benzene-1,2,4-triol (MNXM722; chebi:16971), C6H6O3, charge 0, SMILES OC1=CC=C(O)C(O)=C1
- H2O (WATER; mnx:WATER), H2O, charge 0, SMILES [H]O[H]
EC numbers: 1.14.14.27 (resorcinol 4-hydroxylase (FADH2))

The same reaction in each source database:
- KEGG R11348 (resorcinol,FADH2:oxygen oxidoreductase (4-hydroxylating)): Resorcinol + FADH2 + Oxygen <=> Benzene-1,2,4-triol + FAD + H2O
- MetaCyc R307-RXN: resorcinol + FADH2 + dioxygen => hydroxyquinol + FAD + H2O + H+
- Rhea 50228: resorcinol + FADH2 + O2 = benzene-1,2,4-triol + FAD + H2O + H(+)
- ModelSEED rxn42158: O2 + FADH2 + Resorcin = H2O + FAD + Hydroxyquinol
